SynGO synapse annotation of Wnt5a
GO-CAM causal activity model. Organism: Rattus norvegicus.
Rationale: "We report here that Wnt5a signaling inhibits a voltage-gated K+ current through an increase in NO production in hippocampal neurons." From Results section: "After 3min ofWnt5a treatment, theNOproduction increased by 50% (Fig. 1A, black circles)." (...) "After 3 min of bath application ofWnt5a, we observed a significant and reversible reduction in the voltage-gated K+ current amplitude (Fig. 1B).Moreover, the effect ofWnt5awas voltage-dependent: it was significantly different from the control values at test pulses of +10mV (p b 0.05), and the degree of current inhibition was increased atmore depolarized values (p b 0.01). Amaximuminhibition of approximately 50% of the K+ current (when compared to the control conditions) was achieved at +40 mV (Fig. 1B). No further inhibition of the K+ current was achieved by increasing the Wnt5a concentration. Indeed, this Wnt5a-sensitive current showed a voltage-dependent current-voltage relationship (obtained by current traces subtraction in both the absence and presence of Wnt5a), with an apparent value of voltage activation between-20 mV and-10 mV (Fig. 1B), suggesting that thisWnt5a-sensitive current has a strong component consisting of a delayed rectifier K+ current (Fig. 1C arrow). This effect ofWnt5a was reversible, as indicated by the restoration of current responses after 3 min of washing out the ligand (Fig. 1D, wash-out)." "The Wnt5a signaling-dependent inhibition of the voltage-gated K+ currents (Fig. 2A,white circles)was abolished by co-treatmentwith soluble 25 μM of Frizzled-related protein 2 (sFRP-2) (Fig. 2, gray circle), a Wnt antagonist (Rattner et al., 1997) that binds Wnt ligands and prevents their interaction with the cellular receptors." (...) "The inhibitory effect of Wnt5a on the voltage-gated K+ currents (Fig. 2A, white circles) was not observed in the presence of 1 μMof 7-NI (Fig. 2A, light gray circles), and the K+ currents were very similar to those of the control (Fig. 2A, black circles)." (...) "Wnt5a evoked a 2-fold increase in the miniature current activity recorded from hippocampal slices (Fig. 2B), an effect that was prevented by the presence of either sFRP-2 or 7-NI (Fig. 2C)." (...) "Here, we show that by enhancing NO production, Wnt5a is responsible for the diminished amplitude of the K+ current, inducing an increase in the miniature activity in cultured hippocampal neurons. Moreover, Wnt5a is responsible for the diminished amplitude of this K+ current in cultured hippocampal neurons, a change that could lead to the increased miniature activity observed in hippocampal slices. Thus, the addition of increasing concentrations of 7-NI eventually inhibits the production of NO (Table 1), restoring the K+ channel activity to the control levels and the miniature events to the resting values. Therefore, our results suggest thatWnt5a signaling may regulate neuron excitability by a mechanism that involves NO-mediated K+ current inhibition of the hippocampal Kv 3.1 and Kv 3.2 channels." "Wnt5a treatment induced a fast increase "early" in the fEPSP slope (Fig. 3A: black circles); this effect was prevented by the co-incubation of the Wnt ligand with the NOS inhibitor 7-NI (Fig. 3A, upper graph: gray circles). The specificity of the Wnt5a effect was analyzed using sFRP-2. Co-treatment with the ligand and sFRP-2 blocked the effect of Wnt5a on the fEPSP slope to the same extent as 7-NI and to approximately the level of the control; both inhibitors significantly blocked the Wnt activity (Fig. 3A: lower graph, *p b 0.05). This early effect occurred after Wnt5a increased NO production (see Fig. 1A) and decreased K+ currents (Fig. 1B, C). Therefore, 7-NI must have blocked the Wnt5a effect during the "early" stage of treatment with the ligand because when Wnt5a had induced the first increase in fEPSP, the subsequent 7-NI treatment was unable to prevent or revert the effect ofWnt5a (Fig. 3B, upper, gray circle). Similar results were observed during the "late" stage of the treatment (Fig. 3B, lower, light gray bar).". Experimental description: From M&M section: "The experiments were performed on Sprague-Dawley rat fetuses (embryonic day 18, E18)." "Hippocampi were dissected from Sprague-Dawley rats at E18, and primary rat hippocampal cultures were prepared."

Annotated activities:
1. activity of Wnt5a [cell-based assay, field potential recording, patch-clamp recording, pharmacological assay, photoconversion: PMID 26311509]
   part of: modulation of chemical synaptic transmission (occurs in Schaffer collateral - CA1 synapse) [PMID 26311509]
2. activity of Wnt5a [cell-based assay, field potential recording, patch-clamp recording, pharmacological assay, photoconversion: PMID 26311509]
   part of: modulation of chemical synaptic transmission (occurs in glutamatergic synapse (part of hippocampal formation)) [PMID 26311509]

Gene products: Wnt5a